Ligand: (-)-cyclazocine
Type: synthetic organic

Targets:
- δ receptor [OPRD1] (agonist, partial agonist; pKi 9.1; human; PMID 9686407)
- κ receptor [OPRK1] (agonist, partial agonist; pKi 10.0; human; PMID 9686407)
- μ receptor [OPRM1] (agonist, partial agonist; pKi 10.0; human; PMID 9686407)